Curated chemical-gene interactions, Comparative Toxicogenomics Database
Organism: Danio rerio

Interactions in context:
- [the compound results in increased abundance of Cadmium] which results in increased expression of DNMT1 mRNA (PMID 33586102)
- [the compound results in increased abundance of Cadmium] which affects the expression of DNMT3AA mRNA (PMID 33586102)
- [the compound results in increased abundance of Cadmium] which affects the expression of DNMT3BA mRNA (PMID 33586102)
- [the compound results in increased abundance of Cadmium] which affects the expression of DNMT3BB.2 mRNA (PMID 33586102)
- [the compound results in increased abundance of Cadmium] which results in increased expression of ERBB3A mRNA (PMID 33586102)
- [the compound results in increased abundance of Cadmium] which results in decreased expression of ERBB4A mRNA (PMID 33586102)
- [the compound results in increased abundance of Cadmium] which results in increased expression of MT2 mRNA (PMID 33586102)

Effects on cell and tissue processes:
- [the compound results in increased abundance of Cadmium] which results in increased negative regulation of DNA methylation, in Embryo, Nonmammalian (PMID 33586102)

Compound: cadmium nitrate (MeSH C035196)
